Caption: (A) After dimerization of a NOTCH receptor with a DLL/JAG ligand (a), proteolytic cleavage of NOTCH by ADAM family proteases and the γ-secretase complex occurs (b), releasing NOTCH intracellular domain (NICD) that translocates to the nucleus, interacts with the MAML/CSL complex to induce the transcription of target genes (c; HES, HEY family). Non-canonical effects of NOTCH have also been described (d). (B) Inflammatory stimuli suppress NOTCH expression and activity in endothelial cells (a); this results in the expression of inflammatory and atherogenic mediators (b) favoring the recruitment of immune cells (c). Notch signaling can involve bi-directional heterotypic communication between endothelial cells and immune or smooth muscle cells (d). (C) Changes in protease activity secondary to oxidized lipids exposure that can (a) bind to and increase activity of ADAM proteases and (b) change the lipid microenvironment altering γ-secretase activity. Oxidized phospholipids repress NOTCH expression and activity, a mechanism that promotes endothelial activation (c). NOTCH signaling is regulated by post-translational changes that may reflect biosynthetic activity of the cell (d). Nutrients impact NOTCH expression and activity (e). ADAM, a-disintegrin and metalloprotease; CSL, CBF1, Suppressor of Hairless, Lag-1; Dll, Delta-like ligand; MAML, mastermind-like; NICD, Notch intracellular domain.
Paper: Notch, lipids, and endothelial cells. Anaïs Briot, et al. Curr Opin Lipidol. ;27(5):513-520. PMC5340259, FIGURE 1
Pathway figure: Notch, lipids, and endothelial cells
